CD28 signaling ( CD4 T cell receptor signaling (NF-kB cascade) )
Source: INOH, through Pathway Commons. Organism: Homo sapiens.
Pathway Commons derived these pairs by rule from the database's reactions. Any PMIDs belong to those reactions, and may not test the pair. Where INOH names a whole class, such as kinases, every member is listed, tested or not.

Network:
- 1-phosphatidyl-1D-myo-inositol 3,4,5-trisphosphate affects AKT1, AKT2, AKT3 [PMID 13678960, 17373657, 17988211]; PDPK1 [PMID 17373657, 17988211, 18226095].
- PDPK1 changes the state of AKT1 [PMID 7637810, 8524413, 8617294, 8978681, 9065430, 9094314 and 1405 more]; AKT2 [PMID 7637810, 8524413, 8978681, 9065430, 9094314, 9109420 and 33 more]; AKT3 [PMID 7637810, 9512493, 9736715, 10208883, 11406365, 12167717 and 22 more].
- PDPK1 controls phosphorylation of AKT1 [PMID 7637810, 8524413, 8617294, 8978681, 9065430, 9094314 and 1399 more]; AKT2 [PMID 8524413, 8978681, 9065430, 9094314, 9109420, 9228007 and 27 more]; AKT3 [PMID 9512493, 10208883, 11406365, 12169433, 15456405, 15734146 and 16 more].
- 1-phosphatidyl-1D-myo-inositol 4,5-bisphosphate is consumed under control of PIK3CA [PMID 2174051, 7624799, 7713498, 8246984, 9113989, 10508235 and 13 more]; PIK3CB [PMID 2174051, 7624799, 7713498, 8246984, 9113989, 10508235 and 14 more]; PIK3CD [PMID 2174051, 7624799, 7713498, 8246984, 9113989, 10508235 and 12 more].
- 1-phosphatidyl-1D-myo-inositol 4,5-bisphosphate is used to produce 1-phosphatidyl-1D-myo-inositol 3,4,5-trisphosphate [PMID 10508235, 11406365, 12461567, 13678960, 15653324, 15734146 and 11 more].
- PIK3CA controls production of 1-phosphatidyl-1D-myo-inositol 3,4,5-trisphosphate [PMID 10508235, 10551845, 11406365, 12461567, 13678960, 15653324 and 7 more].
- PIK3CB controls production of 1-phosphatidyl-1D-myo-inositol 3,4,5-trisphosphate [PMID 8246984, 10508235, 10551845, 11406365, 11752399, 11916960 and 9 more].
- PIK3CD controls production of 1-phosphatidyl-1D-myo-inositol 3,4,5-trisphosphate [PMID 9113989, 10508235, 11406365, 12461567, 13678960, 15653324 and 6 more].
- Found in complexes with one another: CD28, CD80, PIK3CA, PIK3R1 [PMID 10372961, 10508235, 11114738, 13678960, 14681455, 15689573 and 7 more].
- Found in complexes with one another: CD28, CD86, PIK3CB, PIK3R2 [PMID 10372961, 10508235, 14681455, 15996891, 16307172, 16621671 and 4 more].
- Found in complexes with one another: CD28, CD80, PIK3CD, PIK3R1 [PMID 10372961, 10508235, 11114738, 13678960, 14681455, 15689573 and 6 more].
- Found in complexes with one another: CD80, PIK3CB, PIK3R2.
- Found in complexes with one another: CD86, PIK3CA, PIK3R1.
- Found in complexes with one another: CD86, PIK3CD, PIK3R2 [PMID 9113989, 10372961, 10508235, 14681455, 15996891, 16307172 and 4 more].
- Found in complexes with one another: PIK3CB, PIK3R1 [PMID 10372961, 10508235, 11114738, 13678960, 14681455, 15689573 and 7 more].
- Found in complexes with one another: PIK3CA, PIK3R2 [PMID 10372961, 10508235, 14681455, 15996891, 16307172, 16621671 and 4 more].

Genes (12): AKT1, AKT2, AKT3, CD28, CD80, CD86, PDPK1, PIK3CA, PIK3CB, PIK3CD, PIK3R1, PIK3R2
Small molecules (2): 1-phosphatidyl-1D-myo-inositol 3,4,5-trisphosphate; 1-phosphatidyl-1D-myo-inositol 4,5-bisphosphate